ADRA2B: pathway-derived functional interactions
Reactome functional interaction network. Organism: Homo sapiens.

- ADRA2B is acted on by [catalysis] GRK1, GRK2, GRK3, GRK4, GRK5, GRK6, GRK7.
- ADRA2B is functionally linked, without direction, to [same complex, shared input] ARRB1, ARRB2, GNAI1, GNAI2, GNAI3, GNAT3, GNAZ, GNB1, GNG10, GNG12, GNG2, GNG3, GNG4, GNG5, GNG7, GNG8, GNGT1, GNGT2.
- ADRA2B is inhibited by (-) [inhibition] GPSM1, GPSM3.